# CUL1
Organism: Homo sapiens
Identifier: Q13616
Protein name: Cullin-1

Regulation collected from pathway and interaction resources:
- RBX1 (E3 ubiquitin-protein ligase RBX1) activates CUL1 [ACSN, BioGRID, CancerCellMap, Cui2007, DIP, HINT, HPRD, InnateDB, IntAct, KEGG, Lit-BM-17, SPIKE, Wang; PMID 19942853, 22822056, 11359933, 11961546, 20399188, 21765416, 10230407, 10648623, 11245432, 11956208, 12417738, 12504025, 12504026, 12565873, 12609982, 12840033, 15361859, 15537541, 17452440, 18805092, 19245792, 19250909, 22660580, 22748924, 24949976, 29958295, 32145688, 32726803, 33536622, 33692209, 33961781, 35982156, 37028429, 37339624, 10713156, 10748083, 11027288, 11483504, 11861641, 12481031, 12684064, 12706828, 12904573, 15448697, 16123592, 16759355, 18826954, 19933270, 20638939, 20832730, 21169563, 22405651, 22474075, 22767593, 23770852, 26540345, 26725323, 16189514, 10023660, 10230406, 10535940, 10671552, 11348595, 11900249, 11955436, 11967263, 12051714, 12648680, 12820959, 14536078, 15001769, 15071497, 15147722, 15340381, 15459660, 15489953, 15688063, 1570337, 15703371, 16039586, 16469695, 16697054, 16713974, 16940750, 17053147, 17143292, 17652783, 17884153, 17928543, 17936032, 18196958, 18636226, 18787170, 18931676, 18988627, 19143635, 19150432, 19258535, 19270156, 19352404, 19366350, 19411070, 19557001, 19576224, 19597341, 19619488, 19622404, 19686080, 19751508, 19797085, 19809470, 19836308, 19847258, 19849719, 20006983, 20211143, 20558317, 20705860, 20843316, 20976471, 21071413, 21411632, 22270359, 22682247, 22730322, 23180781, 23331499, 23343194, 23732914, 24023259, 25730849, 26159692, 26192618, 26885856, 7542250, 7641885, 8666229, 9694792]
- SKP1 (S-phase kinase-associated protein 1) activates CUL1 [BioGRID, CancerCellMap, Cui2007, HINT, HPRD, InnateDB, IntAct, KEGG, Lit-BM-17, NetPath, SIGNOR, SPIKE, Wang; PMID 29070679, 34499862, 10023660, 10228155, 11359933, 10230407, 11961546, 12417738, 12504025, 12504026, 12609982, 14685242, 15452136, 17290223, 18818696, 19945379, 21145461, 21778237, 22660580, 26976582, 29863914, 32051583, 32814905, 33536622, 33961781, 37028429, 37339624, 9636170, 9663463, 9736735, 9827542, 10648623, 10713156, 11027288, 12628165, 12684064, 12904573, 15966899, 16357137, 16759355, 18094045, 19270694, 19933270, 20832730, 21169563, 21249194, 22474075, 22767593, 23324393, 23770852, 23951410, 26474281, 26540345, 26725323, 27705803, 9430629, 9990852, 10066435, 16189514]
- CAND1 (Cullin-associated NEDD8-dissociated protein 1) inhibits CUL1 [ACSN, BioGRID, DIP, HINT, HPRD, InnateDB, IntAct, Lit-BM-17, SPIKE; PMID 12504025, 12504026, 15537541, 23019411, 36076154, 16861300, 25435324, 12609982, 12684064, 12706828, 17290223, 18826954, 21145461, 21778237, 29499133, 37028429, 37339624, 16036220, 17438373, 17439941, 18173839, 21169563, 21249194, 22013077, 22405651, 22474075, 22767593, 23453757, 27542266, 17145710]
- UBE2M (NEDD8-conjugating enzyme Ubc12) activates CUL1 [Cui2007, HINT, IntAct, Lit-BM-17, SPIKE, Wang; PMID 17914462, 18805092, 18826954, 19245792, 21247897, 21946088, 24949976, 27348078, 28475037, 10713156]
- CHEK1 (Serine/threonine-protein kinase Chk1) acts on CUL1 [BioGRID, HINT, HPRD, PhosphoPoint, SPIKE; PMID 30428154, 16137618, 17290223]
- CDK9 (Cyclin-dependent kinase 9) acts on CUL1 [HPRD, PhosphoPoint; PMID 11689688, 12861003]
- MYC (Myc proto-oncogene protein) activates CUL1 [SPIKE; PMID 16915296, 16376880]
- PSMB4 (Proteasome subunit beta type-4) activates CUL1 [Lit-BM-17, Wang; PMID 21145461, 9636170]
- COPS2+COPS3+COPS4+COPS5+COPS6+COPS7A+COPS7B+GPS1 complex inhibits CUL1 [SPIKE; PMID 11337588]
- NAE1+UBA3 complex activates CUL1 [SIGNOR; PMID 25504797]
- UBQLN1 (Ubiquilin-1) activates CUL1 [SPIKE, Wang; PMID 16713569]
- Signalling regulators without a cited paper, each activates CUL1: ADRM1, HSPB1, IDE, PAAF1, POMP, PSMA1, PSMA2, PSMA3, PSMA4, PSMA5, PSMA6, PSMA7, PSMA8, PSMB1, PSMB10, PSMB11, PSMB2, PSMB3, PSMB5, PSMB6, PSMB7, PSMB8, PSMB9, PSMC1, PSMC2, PSMC3, PSMC4, PSMC5, PSMC6, PSMD1, PSMD10, PSMD11, PSMD12, PSMD13, PSMD14, PSMD2, PSMD3, PSMD4, PSMD5, PSMD6, PSMD7, PSMD8, PSMD9, PSME1, PSME2, PSME3, PSME4, PSMF1, RAD23B, SEM1, SLC10A2, TRIP12, UBE3A, UBE3C, UBR1, UBXN1, UCHL5 [Wang]
- Signalling regulators without a cited paper, each acts on CUL1: IKBKE [PhosphoPoint]
- MYC (Myc proto-oncogene protein) induces transcription of CUL1 [ExTRI, SIGNOR; PMID 10970882, 12835716]
- hsa-miR-203a-3p targets the mRNA of CUL1 [ncRDeathDB; PMID 24938872]
- Binding partners, no direction known: BTRC [CancerCellMap, HINT, HPRD, InnateDB, IntAct, Lit-BM-17, NetPath, SPIKE, Wang; PMID 11359933, 10066435, 10644755, 11850407, 12609982, 14603323, 15917222, 17318178, 18354482, 19615732, 19945379, 21145461, 32051583, 33961781, 10023660, 10713156, 10531035, 11483504, 15536641, 15966899, 17215248, 18056411, 19150432, 19966869, 21249194, 22851693, 25143387, 25249620, 25332235, 25515538, 25900982, 9990852, 17145710]; CCNA2 [HINT, InnateDB; PMID 16209941, 26496610, 9736735]; CCNF [HINT, IntAct; PMID 20596027, 22632967]; CDC34 [BioGRID, Cui2007, HINT, HPRD, Lit-BM-17, Wang; PMID 11032804, 12565873, 16123592, 18851830, 19945379, 25425648, 27001857]; CDCA3 [HPRD, SPIKE; PMID 12679038, 16189514]; CHUK [BioGRID, HPRD; PMID 17914462]; COMMD1 [BioGRID, HINT, HPRD, InnateDB; PMID 27677741, 14685242, 21778237]; COPS2 [HINT, InnateDB; PMID 19141280, 21145461, 26976604, 32047038, 16036220]; COPS4 [HINT, InnateDB; PMID 19141280, 21145461, 16036220]; COPS5 [BioGRID, HINT, InnateDB; PMID 24973710, 26265931, 27774986, 19141280, 19615732, 21145461, 22956996, 22959436, 25144743, 31950832, 36037385, 16036220]; COPS6 [HINT, HPRD, InnateDB; PMID 11337588, 19141280, 19615732, 21145461]; CUL1 [CancerCellMap, HINT, HPRD, Lit-BM-17, NetPath; PMID 11359933, 11961546, 21765416, 21778237, 21940857, 22748924, 17254749, 21145461, 21169563, 10066435]; DCUN1D1 [HINT, InnateDB, Lit-BM-17; PMID 18826954, 19617556, 21813641, 21940857, 23201271, 24949976, 25411243, 29499133, 37339624, 21145461, 21247897, 24192928, 25349211, 26906416]; FBH1 [HINT, HPRD, InnateDB, SPIKE; PMID 11956208, 15118074, 16189514]; FBXL15 [HINT, InnateDB; PMID 21572392, 33961781, 21145461]; FBXL5 [HINT, Wang; PMID 19762597, 33961781]; FBXO11 [HINT, InnateDB, SPIKE; PMID 17098746, 22113614, 33961781, 21145461, 17145710]; FBXO17 [HINT, IntAct; PMID 21145461, 33961781]; FBXO21 [HINT, InnateDB; PMID 21145461, 26085330]; FBXO25 [HINT, HPRD, InnateDB, SPIKE; PMID 16278047, 20473970, 17145710]; FBXO3 [HINT, InnateDB, IntAct; PMID 21145461, 33961781]; FBXO31 [BioGRID, HINT, InnateDB, Wang; PMID 34706096, 19412162, 26496610, 16357137]; FBXO33 [DOMINO, SPIKE; PMID 16797541]; FBXO4 [HINT, InnateDB, IntAct, SPIKE; PMID 16278047, 17353931, 23108047, 33961781, 17145710]; FBXO42 [BioGRID, HINT; PMID 37528093, 21145461, 33961781]; FBXO6 [HINT, InnateDB, IntAct, Wang; PMID 17494702, 23108047, 30833792, 33961781, 18203720]; FBXO7 [HINT, InnateDB, SPIKE; PMID 16278047, 21145461, 26496610, 33961781, 17145710]; FBXW11 [HINT, HPRD, InnateDB, IntAct, KEGG, Lit-BM-17, NetPath, SPIKE, Wang; PMID 10321728, 10644755, 14603323, 18354482, 19615732, 21145461, 25241761, 10230406, 19150432, 22851693, 24500709, 25332235, 25515538, 25609649, 25900982, 10066435]; FBXW2 [HINT, HPRD, InnateDB, IntAct, SPIKE; PMID 14603323, 23108047, 21145461]; FBXW4 [HPRD, SPIKE; PMID 14603323]
- Binding partners, no direction known: FBXW5 [HINT, SPIKE; PMID 14603323, 23314863]; FBXW7 [CancerCellMap, HINT, HPRD, IntAct, Lit-BM-17, SPIKE; PMID 11585921, 14603323, 21145461, 23108047, 23453757, 26976582, 29499133, 33961781, 34591642, 11565034, 21205095, 22388891, 22405651, 22524983, 23322298, 25143387, 25515538, 25720964]; GPS1 [HINT, HPRD, InnateDB; PMID 19141280, 21145461, 11337588, 16036220]; NEDD8 [Cui2007, DIP, HINT, HPRD, InnateDB, IntAct, Lit-BM-17, SPIKE, Wang; PMID 18264111, 18723677, 21765416, 10597293, 10713156, 10772955, 16620772, 16861300, 17318178, 17914462, 19245792, 19713960, 21102408, 21145461, 24949976, 32051583, 32726803, 33536622, 37653169, 16503656, 18274552, 18805092, 22474075]; NFKBIB [CancerCellMap, HPRD, NetPath, SPIKE, Wang; PMID 14743216, 17145710]; NFKBIE [CancerCellMap, HPRD, NetPath, SPIKE, Wang; PMID 14743216, 17145710]; PPP1CA [HPRD, SPIKE; PMID 17274640, 17145710]; RAC2 [HPRD, SPIKE; PMID 11445862, 16189514]; SKP2 [HINT, HPRD, InnateDB, IntAct, Lit-BM-17, SPIKE, Wang; PMID 10559858, 11961546, 12504026, 12609982, 18239684, 18667692, 21145461, 33536622, 37028429, 37339624, 9430629, 9636170, 9663463, 9736735, 12417738, 10559916, 12840033, 15456869, 16880511, 17438373, 17439941, 17704768, 18173839, 19270694, 19398581, 20160477, 21119685, 21249194, 22013077, 22310285, 22464731, 22524983, 23770852, 23868976, 23951410, 24085301, 25143387, 27542266, 16189514]; UBC [DIP, HINT; PMID 18264111, 16874460, 27001857, 32051583]

Intercellular roles and location: intracellular
NetPath pathways: Notch; Transforming growth factor beta (TGF-beta) receptor; Tumor necrosis factor (TNF) alpha
SignaLink pathways: B-cell receptor; Hedgehog